Automatic matches of the figure's words to Homo sapiens gene names (unchecked): PRKAA1, PRKAA2, PRKAB1, PRKAB2, PRKAG1, PRKAG2, PRKAG3, NOS3, ENO4, ICAM1, VCAM1

Caption: As-IV ameliorates endothelial dysfunction induced by chronic intermittent hypoxia through the calpain-1/SIRT1/AMPK signaling pathway.
Paper: Protective effect of Astragaloside IV on chronic intermittent hypoxia-induced vascular endothelial dysfunction through the calpain-1/SIRT1/AMPK signaling pathway. Fang Zhao, et al. Front Pharmacol. 2022;13:920977. PMC9381017, F10
Pathway figure: Protective effect of Astragaloside IV on chronic intermittent hypoxia-induced vascular endothelial dysfunction through the calpain-1/SIRT1/AMPK signaling pathway
